Relations of Homo sapiens KCNQ5 in PhosphoSitePlus, through Pathway Commons

KCNQ5 has its phosphorylation controlled by PRKACA [PMID 30061510].